Pathway figure: Overview of natural metabolic pathways that can be harnessed for the conversion of glucose to valuable aromatic and aliphatic aldehydes through carboxylic acid intermediates based on E
Paper: Microbial Engineering for Aldehyde Synthesis. Aditya M. Kunjapur, et al. Appl Environ Microbiol. 2015 Mar;81(6):1892-1901. PMC4345389, FIG 1

Caption: Overview of natural metabolic pathways that can be harnessed for the conversion of glucose to valuable aromatic and aliphatic aldehydes through carboxylic acid intermediates based on E. coli metabolism. Aldehydes can also be obtained from the 2-keto acid pathway (, ), terpenoid pathways (), and other pathways. TCA, tricarboxylic acid.
